WWP1
Organism: Homo sapiens
Identifier: Q9H0M0
Protein name: NEDD4-like E3 ubiquitin-protein ligase WWP1

Regulation collected from pathway and interaction resources:
- SPART (Spartin) activates WWP1 [HINT, Lit-BM-17, SIGNOR; PMID 19307600, 33961781, 19580544, 19765186]
- TGIF1 (Homeobox protein TGIF1) activates WWP1 [HPRD, SIGNOR, SignaLink3; PMID 18511908, 15359284, 23331499]
- BIRC6+RPS27A complex activates WWP1 [SIGNOR; PMID 34199813]
- BIRC6+UBA52 complex activates WWP1 [SIGNOR; PMID 34199813]
- BIRC6+UBB complex activates WWP1 [SIGNOR; PMID 34199813]
- BIRC6+UBC complex activates WWP1 [SIGNOR; PMID 34199813]
- RPS27A+UBE2A complex activates WWP1 [SIGNOR; PMID 34199813]
- RPS27A+UBE2B complex activates WWP1 [SIGNOR; PMID 34199813]
- RPS27A+UBE2C complex activates WWP1 [SIGNOR; PMID 34199813]
- RPS27A+UBE2D1 complex activates WWP1 [SIGNOR; PMID 34199813]
- RPS27A+UBE2D2 complex activates WWP1 [SIGNOR; PMID 34199813]
- RPS27A+UBE2D3 complex activates WWP1 [SIGNOR; PMID 34199813]
- RPS27A+UBE2D4 complex activates WWP1 [SIGNOR; PMID 34199813]
- RPS27A+UBE2E1 complex activates WWP1 [SIGNOR; PMID 34199813]
- RPS27A+UBE2E2 complex activates WWP1 [SIGNOR; PMID 34199813]
- RPS27A+UBE2E3 complex activates WWP1 [SIGNOR; PMID 34199813]
- RPS27A+UBE2G1 complex activates WWP1 [SIGNOR; PMID 34199813]
- RPS27A+UBE2G2 complex activates WWP1 [SIGNOR; PMID 34199813]
- RPS27A+UBE2H complex activates WWP1 [SIGNOR; PMID 34199813]
- RPS27A+UBE2I complex activates WWP1 [SIGNOR; PMID 34199813]
- RPS27A+UBE2J1 complex activates WWP1 [SIGNOR; PMID 34199813]
- RPS27A+UBE2J2 complex activates WWP1 [SIGNOR; PMID 34199813]
- RPS27A+UBE2K complex activates WWP1 [SIGNOR; PMID 34199813]
- RPS27A+UBE2L3 complex activates WWP1 [SIGNOR; PMID 34199813]
- RPS27A+UBE2L5 complex activates WWP1 [SIGNOR; PMID 34199813]
- RPS27A+UBE2L6 complex activates WWP1 [SIGNOR; PMID 34199813]
- RPS27A+UBE2M complex activates WWP1 [SIGNOR; PMID 34199813]
- RPS27A+UBE2N complex activates WWP1 [SIGNOR; PMID 34199813]
- RPS27A+UBE2NL complex activates WWP1 [SIGNOR; PMID 34199813]
- RPS27A+UBE2Q1 complex activates WWP1 [SIGNOR; PMID 34199813]
- RPS27A+UBE2Q2 complex activates WWP1 [SIGNOR; PMID 34199813]
- RPS27A+UBE2R2 complex activates WWP1 [SIGNOR; PMID 34199813]
- RPS27A+UBE2S complex activates WWP1 [SIGNOR; PMID 34199813]
- RPS27A+UBE2T complex activates WWP1 [SIGNOR; PMID 34199813]
- RPS27A+UBE2U complex activates WWP1 [SIGNOR; PMID 34199813]
- RPS27A+UBE2V1 complex activates WWP1 [SIGNOR; PMID 34199813]
- RPS27A+UBE2V2 complex activates WWP1 [SIGNOR; PMID 34199813]
- RPS27A+UBE2W complex activates WWP1 [SIGNOR; PMID 34199813]
- RPS27A+UBE2Z complex activates WWP1 [SIGNOR; PMID 34199813]
- UBA52+UBE2A complex activates WWP1 [SIGNOR; PMID 34199813]
- UBA52+UBE2B complex activates WWP1 [SIGNOR; PMID 34199813]
- UBA52+UBE2C complex activates WWP1 [SIGNOR; PMID 34199813]
- UBA52+UBE2D1 complex activates WWP1 [SIGNOR; PMID 34199813]
- UBA52+UBE2D2 complex activates WWP1 [SIGNOR; PMID 34199813]
- UBA52+UBE2D3 complex activates WWP1 [SIGNOR; PMID 34199813]
- UBA52+UBE2D4 complex activates WWP1 [SIGNOR; PMID 34199813]
- UBA52+UBE2E1 complex activates WWP1 [SIGNOR; PMID 34199813]
- UBA52+UBE2E2 complex activates WWP1 [SIGNOR; PMID 34199813]
- UBA52+UBE2E3 complex activates WWP1 [SIGNOR; PMID 34199813]
- UBA52+UBE2G1 complex activates WWP1 [SIGNOR; PMID 34199813]
- UBA52+UBE2G2 complex activates WWP1 [SIGNOR; PMID 34199813]
- UBA52+UBE2H complex activates WWP1 [SIGNOR; PMID 34199813]
- UBA52+UBE2I complex activates WWP1 [SIGNOR; PMID 34199813]
- UBA52+UBE2J1 complex activates WWP1 [SIGNOR; PMID 34199813]
- UBA52+UBE2J2 complex activates WWP1 [SIGNOR; PMID 34199813]
- UBA52+UBE2K complex activates WWP1 [SIGNOR; PMID 34199813]
- UBA52+UBE2L3 complex activates WWP1 [SIGNOR; PMID 34199813]
- UBA52+UBE2L5 complex activates WWP1 [SIGNOR; PMID 34199813]
- UBA52+UBE2L6 complex activates WWP1 [SIGNOR; PMID 34199813]
- UBA52+UBE2M complex activates WWP1 [SIGNOR; PMID 34199813]
- UBA52+UBE2N complex activates WWP1 [SIGNOR; PMID 34199813]
- UBA52+UBE2NL complex activates WWP1 [SIGNOR; PMID 34199813]
- UBA52+UBE2Q1 complex activates WWP1 [SIGNOR; PMID 34199813]
- UBA52+UBE2Q2 complex activates WWP1 [SIGNOR; PMID 34199813]
- UBA52+UBE2R2 complex activates WWP1 [SIGNOR; PMID 34199813]
- UBA52+UBE2S complex activates WWP1 [SIGNOR; PMID 34199813]
- UBA52+UBE2T complex activates WWP1 [SIGNOR; PMID 34199813]
- UBA52+UBE2U complex activates WWP1 [SIGNOR; PMID 34199813]
- UBA52+UBE2V1 complex activates WWP1 [SIGNOR; PMID 34199813]
- UBA52+UBE2V2 complex activates WWP1 [SIGNOR; PMID 34199813]
- UBA52+UBE2W complex activates WWP1 [SIGNOR; PMID 34199813]
- UBA52+UBE2Z complex activates WWP1 [SIGNOR; PMID 34199813]
- UBB+UBE2A complex activates WWP1 [SIGNOR; PMID 34199813]
- UBB+UBE2B complex activates WWP1 [SIGNOR; PMID 34199813]
- UBB+UBE2C complex activates WWP1 [SIGNOR; PMID 34199813]
- UBB+UBE2D1 complex activates WWP1 [SIGNOR; PMID 34199813]
- UBB+UBE2D2 complex activates WWP1 [SIGNOR; PMID 34199813]
- UBB+UBE2D3 complex activates WWP1 [SIGNOR; PMID 34199813]
- UBB+UBE2D4 complex activates WWP1 [SIGNOR; PMID 34199813]
- UBB+UBE2E1 complex activates WWP1 [SIGNOR; PMID 34199813]
- UBB+UBE2E2 complex activates WWP1 [SIGNOR; PMID 34199813]
- UBB+UBE2E3 complex activates WWP1 [SIGNOR; PMID 34199813]
- UBB+UBE2G1 complex activates WWP1 [SIGNOR; PMID 34199813]
- UBB+UBE2G2 complex activates WWP1 [SIGNOR; PMID 34199813]
- UBB+UBE2H complex activates WWP1 [SIGNOR; PMID 34199813]
- UBB+UBE2I complex activates WWP1 [SIGNOR; PMID 34199813]
- UBB+UBE2J1 complex activates WWP1 [SIGNOR; PMID 34199813]
- UBB+UBE2J2 complex activates WWP1 [SIGNOR; PMID 34199813]
- UBB+UBE2K complex activates WWP1 [SIGNOR; PMID 34199813]
- UBB+UBE2L3 complex activates WWP1 [SIGNOR; PMID 34199813]
- UBB+UBE2L5 complex activates WWP1 [SIGNOR; PMID 34199813]
- UBB+UBE2L6 complex activates WWP1 [SIGNOR; PMID 34199813]
- UBB+UBE2M complex activates WWP1 [SIGNOR; PMID 34199813]
- UBB+UBE2N complex activates WWP1 [SIGNOR; PMID 34199813]
- UBB+UBE2NL complex activates WWP1 [SIGNOR; PMID 34199813]
- UBB+UBE2Q1 complex activates WWP1 [SIGNOR; PMID 34199813]
- UBB+UBE2Q2 complex activates WWP1 [SIGNOR; PMID 34199813]
- UBB+UBE2R2 complex activates WWP1 [SIGNOR; PMID 34199813]
- UBB+UBE2S complex activates WWP1 [SIGNOR; PMID 34199813]
- UBB+UBE2T complex activates WWP1 [SIGNOR; PMID 34199813]
- UBB+UBE2U complex activates WWP1 [SIGNOR; PMID 34199813]
- UBB+UBE2V1 complex activates WWP1 [SIGNOR; PMID 34199813]
- UBB+UBE2V2 complex activates WWP1 [SIGNOR; PMID 34199813]
- UBB+UBE2W complex activates WWP1 [SIGNOR; PMID 34199813]
- UBB+UBE2Z complex activates WWP1 [SIGNOR; PMID 34199813]
- UBC+UBE2A complex activates WWP1 [SIGNOR; PMID 34199813]
- UBC+UBE2B complex activates WWP1 [SIGNOR; PMID 34199813]
- UBC+UBE2C complex activates WWP1 [SIGNOR; PMID 34199813]
- UBC+UBE2D1 complex activates WWP1 [SIGNOR; PMID 34199813]
- UBC+UBE2D2 complex activates WWP1 [SIGNOR; PMID 34199813]
- UBC+UBE2D3 complex activates WWP1 [SIGNOR; PMID 34199813]
- UBC+UBE2D4 complex activates WWP1 [SIGNOR; PMID 34199813]
- UBC+UBE2E1 complex activates WWP1 [SIGNOR; PMID 34199813]
- UBC+UBE2E2 complex activates WWP1 [SIGNOR; PMID 34199813]
- UBC+UBE2E3 complex activates WWP1 [SIGNOR; PMID 34199813]
- UBC+UBE2G1 complex activates WWP1 [SIGNOR; PMID 34199813]
- UBC+UBE2G2 complex activates WWP1 [SIGNOR; PMID 34199813]
- UBC+UBE2H complex activates WWP1 [SIGNOR; PMID 34199813]
- UBC+UBE2I complex activates WWP1 [SIGNOR; PMID 34199813]
- UBC+UBE2J1 complex activates WWP1 [SIGNOR; PMID 34199813]
- UBC+UBE2J2 complex activates WWP1 [SIGNOR; PMID 34199813]
- UBC+UBE2K complex activates WWP1 [SIGNOR; PMID 34199813]
- UBC+UBE2L3 complex activates WWP1 [SIGNOR; PMID 34199813]
- UBC+UBE2L5 complex activates WWP1 [SIGNOR; PMID 34199813]
- UBC+UBE2L6 complex activates WWP1 [SIGNOR; PMID 34199813]
- UBC+UBE2M complex activates WWP1 [SIGNOR; PMID 34199813]
- UBC+UBE2N complex activates WWP1 [SIGNOR; PMID 34199813]
- UBC+UBE2NL complex activates WWP1 [SIGNOR; PMID 34199813]
- UBC+UBE2Q1 complex activates WWP1 [SIGNOR; PMID 34199813]
- UBC+UBE2Q2 complex activates WWP1 [SIGNOR; PMID 34199813]
- UBC+UBE2R2 complex activates WWP1 [SIGNOR; PMID 34199813]
- UBC+UBE2S complex activates WWP1 [SIGNOR; PMID 34199813]
- UBC+UBE2T complex activates WWP1 [SIGNOR; PMID 34199813]
- UBC+UBE2U complex activates WWP1 [SIGNOR; PMID 34199813]
- UBC+UBE2V1 complex activates WWP1 [SIGNOR; PMID 34199813]
- UBC+UBE2V2 complex activates WWP1 [SIGNOR; PMID 34199813]
- UBC+UBE2W complex activates WWP1 [SIGNOR; PMID 34199813]
- UBC+UBE2Z complex activates WWP1 [SIGNOR; PMID 34199813]
- WWP2 (NEDD4-like E3 ubiquitin-protein ligase WWP2) activates WWP1 [SIGNOR; PMID 25071155]
- Signalling regulators without a cited paper, each activates WWP1: ACVR1, BTK, ERBB4, LCK, SYK, ZAP70 [Wang]
- Signalling regulators without a cited paper, each acts on WWP1: FASTK [PhosphoPoint]
- FOXP3 (Forkhead box protein P3) regulates transcription of WWP1 [HTRIdb; PMID 20554955]
- hsa-miR-21 targets the mRNA of WWP1 [miRTarBase; PMID 22227207]
- Binding partners, no direction known: ARRDC1 [HINT, HuRI, IntAct, Lit-BM-17; PMID 21191027, 33961781, 38270169, 32296183]; ARRDC3 [HINT, HuRI, IntAct; PMID 21191027, 33961781, 38270169, 32296183]; ATN1 [HINT, HPRD, SPIKE; PMID 9647693, 16713569]; CPSF6 [HINT, HPRD, InnateDB, IntAct, SPIKE; PMID 33961781, 35271311, 16189514, 19447967, 16713569]; DAZAP2 [HPRD, SPIKE; PMID 16189514, 16713569]; DIDO1 [HPRD, SPIKE; PMID 16189514, 16713569]; ENTREP1 [HINT, IntAct; PMID 33961781, 29892012]; EWSR1 [HPRD, SPIKE; PMID 16189514, 16713569]; KLF2 [BioGRID, HINT, HPRD, Lit-BM-17, SPIKE; PMID 15003522, 33198785, 11375995, 16713569]; LAPTM5 [HPRD, SPIKE; PMID 15231748, 16713569]; SMAD3 [HINT, HuRI, InnateDB, IntAct; PMID 15946939, 25910212, 25416956, 32296183]; SMAD5 [HPRD, Lit-BM-17, SPIKE; PMID 15231748, 15221015, 16713569]; UBE2D2 [BioGRID, HINT; PMID 29518962, 25723849]; WBP1 [HPRD, SPIKE; PMID 9169421, 16713569]; WWP1 [BioGRID, HINT, NetPath; PMID 29635000, 17996703, 26152726, 26949039, 28475870, 31320636, 33470109, 15221015]; ZNF638 [HPRD, SPIKE; PMID 16189514, 16713569]

Intercellular roles and location: intracellular, plasma membrane, transmembrane
NetPath pathways: Notch; Transforming growth factor beta (TGF-beta) receptor
SignaLink pathways: TGF